RHEA:21936: putrescine carbamoyltransferase

Enzyme classification: EC 2.1.3.6, putrescine carbamoyltransferase
Equation: carbamoyl phosphate + putrescine = N-carbamoylputrescine + phosphate + H(+)
Left side:
- carbamoyl phosphate [carbamoyl phosphate(2−)]: CHEBI:58228; formula CH2NO5P, charge -2; SMILES NC(=O)OP(=O)([O-])[O-]
- putrescine [1,4-butanediammonium]: CHEBI:326268; formula C4H14N2, charge 2; SMILES [NH3+]CCCC[NH3+]
Right side:
- N-carbamoylputrescine [N-carbamoylputrescinium(1+)]: CHEBI:58318; formula C5H14N3O, charge 1; SMILES NC(=O)NCCCC[NH3+]
- phosphate [hydrogenphosphate]: CHEBI:43474; formula HO4P, charge -2; SMILES O=P([O-])([O-])O
- H(+) [hydron]: CHEBI:15378; formula H, charge 1; SMILES [H+]
Reaction SMILES (left to right): NC(=O)OP(=O)([O-])[O-].[NH3+]CCCC[NH3+]>>NC(=O)NCCCC[NH3+].O=P([O-])([O-])O.[H+]
Status: approved, chemically balanced.
Gene Ontology function: GO:0050231 putrescine carbamoyltransferase activity
Cross-references: MetaCyc PUTRESCINE-CARBAMOYLTRANSFERASE-RXN; KEGG R01399

Enzymes curated in Swiss-Prot (13 proteins, 13 organisms):
- Enterococcus faecalis (strain ATCC 700802 / V583): ptcA, Putrescine carbamoyltransferase (Q837U7; physiological direction right-to-left; experimental; PMID:17028272, PMID:22363663, PMID:4621632)
- Lactococcus lactis subsp. lactis (strain IL1403) (Streptococcus lactis): ptcA, Putrescine carbamoyltransferase (Q9CEY4; by sequence model)
- Latilactobacillus sakei subsp. sakei (strain 23K) (Lactobacillus sakei subsp. sakei): ptcA, Putrescine carbamoyltransferase (Q38ZL1; by sequence model)
- Levilactobacillus brevis (Lactobacillus brevis): ptcA, Putrescine carbamoyltransferase (Q7B9Y6; by sequence model)
- Levilactobacillus brevis (strain ATCC 367 / BCRC 12310 / CIP 105137 / JCM 1170 / LMG 11437 / NCIMB 947 / NCTC 947) (Lactobacillus brevis): ptcA, Putrescine carbamoyltransferase (Q03NG2; by sequence model)
- Listeria monocytogenes serotype 4b (strain CLIP80459): ptcA, Putrescine carbamoyltransferase (C1KV77; by sequence model)
- Listeria monocytogenes serotype 4b (strain F2365): ptcA, Putrescine carbamoyltransferase (Q725C8; by sequence model)
- Listeria monocytogenes serovar 1/2a (strain ATCC BAA-679 / EGD-e): ptcA, Putrescine carbamoyltransferase (Q8YAS7; by sequence model)
- Mycoplasma capricolum subsp. capricolum (strain California kid / ATCC 27343 / NCTC 10154): ptcA, Putrescine carbamoyltransferase (Q2SRJ4; by sequence model)
- Mycoplasma mycoides subsp. mycoides SC (strain CCUG 32753 / NCTC 10114 / PG1): ptcA, Putrescine carbamoyltransferase (Q6MSR6; by sequence model)
- Pediococcus pentosaceus (strain ATCC 25745 / CCUG 21536 / LMG 10740 / 183-1w): ptcA, Putrescine carbamoyltransferase (Q03HM9; by sequence model)
- Streptococcus mutans serotype c (strain ATCC 700610 / UA159): ptcA, Putrescine carbamoyltransferase (Q8DW19)
- Streptococcus ratti: ptcA, Putrescine carbamoyltransferase (B7S4N1; by sequence model)

Literature: PMID:116850, PMID:4621632, PMID:17028272
